Parkinsonian motor deficits
Key event 896, AOP-Wiki

Level of organisation: Individual
Component: object Parkinsonian disorders (D020734), action occurrence
Upstream events: Degeneration of dopaminergic neurons of the nigrostriatal pathway; Increase, Cell death; impaired, Learning and memory
Downstream events: Increase, Mortality
Taxa (evidence): human (high), rat (high), mouse (moderate)
Life stages: Adult (high)
Sex: Male (high), Female (high)

Part of:
- Inhibition of the mitochondrial complex I of nigro-striatal neurons leads to parkinsonian motor deficits (AOP 3, as adverse outcome)
- Calcium overload in dopaminergic neurons of the substantia nigra leading to parkinsonian motor deficits (AOP 464, as adverse outcome)
- Neuron defect induced early behavioral change (AOP 471, as adverse outcome)
- Inhibition of the mitochondrial complex III of nigro-striatal neurons leads to parkinsonian motor deficits (AOP 587, as adverse outcome)
- Inhibition of the mitochondrial complex II of nigro-striatal neurons leads to parkinsonian motor deficits (AOP 588, as adverse outcome)
- Inhibition of the mitochondrial complex IV of nigro-striatal neurons leads to parkinsonian motor deficits (AOP 589, as adverse outcome)
- Redox cycling of a chemical by mitochondria leads to degeneration of nigrostriatal dopaminergic neurons (AOP 593, as adverse outcome)

How it works:
A large number of neurological disorders are characterized by a clinical syndrome with motor symptoms of bradykinesia, tremor, rigidity and postural instability. As these clinical features are common to multiple disorders, the clinical syndrome is referred as “parkinsonism” and when parkinsonism is representing the prevalent part of the syndrome, these are referred as “parkinsonian disorders”. Parkinson’s Disease (PD) is one of parkinsonian disorders and can have an idiopathic, genetic or toxic (i.e. MPTP induced parkinsonism) cause (Dickson 2012). All these disorders include a deregulation of the extrapyramidal system.
The pyramidal motor system comprises bundles of neurons originating in the motor centers of the cerebral cortex to terminate in the brainstem or in the spinal cord where they are responsible for voluntary control of motor functions (Brooks 1971). The extrapyramidal system, which is the anatomical organization of the AO, is the part of the motor system primarily involved in the control and regulation of involuntary motor control, and in fine tuning (Barnes et al., 1983). Especially the initiation and maintenance of complex movement patterns or of neuronal regulatory pathways involved in postural control of the body are regulated by the nigrostriatal system that is affected in parkinsonian states. The CNS input is modulated by extrapyramidal circuits before the execution of complex motor movements. The modulated information from the basal ganglia is looped back through the thalamus to the cortex, from where final motor signals are sent via the pyramidal system; i.e. the basal ganglia system is not involved in the control of motor neurons and striatal muscles, but it modulates the signals from the cortex to these systems. Thus, an impaired input of dopamine into the striatum leads to an impairment of this modulation loop, and a disturbance of basal ganglia feedback to the thalamus and cortex. This ultimately manifests in key parkinsonian symptoms such as tremor, rigidity, or bradykinesia (Bernheimer et al., 1973). These conditions can be generated experimentally by dopamine depletion with reserpine, by inhibition of dopamine receptors, by mechanical or chemical ablation of nigrostriatal dopamine neurons (cut of the median forebrain bundle or injection of the toxicant 6-OH-dopamine) or the application of toxicants that leading to a relatively selective death of dopaminergic neurons in the substantia nigra (e.g. MPTP) and therefore a reduction of dopamine in the striatum (Kolata et al., 1983).
The basal ganglia include the ventral striatum, the neostriatum composed of the putamen and the caudate nucleus, the globus pallidus pars externa (GPe), the globus pallidus pars interna (GPi), the subthalamic nucleus (STN), the substantia nigra pars reticulata (SNpr) and the substantia nigra pars compacta (SNpc) (Obeso et al., 2008). The main input sites into basal ganglia are the striatum and the STN where cortical (glutamatergic) innervations terminate in a topographically organized manner that largely reflects the organization in the cortex (Fallon et al., 1978; Takada et al., 1998). Both the GPi and the SNpr represent the main output nuclei projecting into the thalamus (Parent et al., 1999; Alexander et al., 1990). The connection between input and output nuclei is functionally organized into a “direct” and an “indirect” pathway (Silverdale et al., 2003). These two pathways in parallel regulate the activity of the basal ganglia output neurons of the GPi and STN and are modulated by dopamine in the striatum. The dopaminergic terminals in teh striatum originate from dopaminergic projections from the SNpc. Striatal dopamine modulates the activity of inhibitory GABAergic medium spiny neurons that make up 90% of all neurons in the striatum (Smith et al., 1994). Medium spiny neurons that preferentially express the D1 dopamine receptor are involved in the direct pathway and directly project into the two main output nuclei (GPi and SNpr). Activation of the D1 medium spiny neuronal direct pathway results in a reduction of the inhibitory basal ganglia output (GPi and SNpr) leading to a dis-inhibition of thalamic target neurons (Bolam et al., 2000). These events ultimately lead to an elevated activity in the respective cortical neurons, i.e. D1 signalling in the striatum leads to an increase in motor activity.
Medium spiny neurons predominantly expressing the D2 dopamine receptor mostly project to the GPe (Gerfen et al., 1990). Activation of D2 expressing neurons leads to an inhibition of their activity. D2 neurons of the indirect pathway connect the striatum with GPi/SNpr via synaptic connections in the GPe and the STN. Activating neurons originating in the STN project into the GPi/SNpr are glutamatergic. From the STN, activating glutamatergic neuronal projections into the GPi/SNpr lead to a basal, low activation. Activation of the indirect pathway by striatal dopamine from the substantia nigra hence leads to a low basal inhibitory GABAergic output into thalamic structures, and thus allows a strong motor cortex activation of the thalamus.
Functional anatomy of basal ganglia. A) Normal conditions. Striatal (STR) dopamine mainly originates from projections originating in the substantia nigra pars compacta (SNc). The STR is mainly composed of inhibitory GABAergic medium spiny neurons (MSN). MSN involved in the direct pathway directly project to the globus pallidus pars interna (GPi) and the sunstantia nigra pars reticulata (SNpr) leading to a basal inhibition of these output nuclei. MSN involved in the indirect pathway send inhibitory projections to the globus pallidus pars externa (GPe). Their activity is dampened by dopamine binding to D2 receptor expressing MSN in the striatum. B) Lack of striatal dopamine. Under conditions of a lack of striatal dopamine, inhibitory GABAergic neurons, originating in the striatum, receive less activation, resulting in a declined inhibition of GPi and SNpr inhibitory output. In the indirect pathway, the lack of dopamine causes a lack of its inhibitory influence on inhibitory GABAergic projections into the GPe. This accelerated inhibition of the GPe results in a decline in its inhibitory output into the STN. The decline in STN inhibition allows its overactivation, resulting in an excessive activation of stimulatory glutamatergic projections into the GPi and SNpr (according to Silverdale 2003).
Parkinson’s Disease is characterized by a decline in striatal dopamine input from the substantia nigra pars compacta (Smith t al., 1994). Under normal conditions, ganglial output via GPi/SNpr nuclei causes a moderate inhibitory influence on cortical and brainstem motor neurons. A reduction in striatal dopamine leads to an underactivation of D1 receptor-expressing medium spiny neurons of the direct pathway. This insufficient activation of the inhibitory GABAergic medium spiny neurons results in a reduction of its normal inhibitory influence on GPi and SNpr output nuclei. As a consequence, dopamine depletion leads to the overactivation of the inhibitory GABAergic GPi/SNpr output via the direct pathway (Mitchell et al., 1989).
In the indirect pathway, the reduced activation of D2 receptors expressing neurons leads to an overactivation of inhibitory output nuclei projecting into the GPe. The resulting inhibitory output of the GPe is hence reduced, thus leading to a declined inhibition of the STN. Overactivation of the stimulatory glutamatergic projections originating in the STN leads to the hyperactivation of the output GPi/SNpr nuclei. As a consequence of striatal dopamine depletion, the direct pathway becomes underactivated and the indirect pathway becomes overactivated. This leads to an overactivation of the basal ganglia output nuclei. Due to their inhibitory influence on thalamocortical motor centers, the resulting reduced cortical activation leads to the prominent impairment of motor functions in parkinsonian states (Silverdale et al., 2003).
The model of direct and indirect pathways linking striatal dopamine content with the basal ganglia output nuclei has been criticized in recent years as it ignores the influence of extrastriatal dopamine (Smith et al., 2000), or the fact that some medium spiny neurons express dopamine receptors of both the D1 and of the D2 type (Surmeier et al., 1996). Principal validity of the model and the central role of striatal dopamine was e.g. demonstrated by L-DOPA-mediated supplementation of striatal dopamine content in unprimed PD patients that causes a partial reduction in the overactivation of GPi/SNpr output (Yuan et al., 2010; Heimer et al., 2006). As an alternative way for symptomatic treatment of parkinsonian conditions, deep brain stimulation of either the STN or the GPi was shown to relieve from parkinsonian motor features (Mazzone 2003, Odekerken 2013).

How it is measured or detected:
For the analysis of striatal dopamine content and its correlation with motor control, both biochemical analysis methods on the cellular and tissue level as well as behavioral tests are required. Available test models are mice and rats on the one hand and non-human primates and humans on the other. Motor impairment features associated with parkinsonian states in man serve as reference standard. Monkey models have the advantage to largely reflect complex motor impairment patterns observed in humans which are rather difficult to assess in rodents. Rodent models in contrast are cost-efficient and allow both biochemical analysis that require major invasive methods as well as basic behavioral tests. Due to the limitations in the assessment of moderate motor impairment in rodents and the well-established correlation between striatal dopamine content and impaired motor output, analysis of striatal dopamine is often applied as surrogate readout for the assessment of motor deficits.
Detection of striatal dopamine (total or extracellular).
The standard method used in the majority of experimental work is the determination of total contents of dopamine and its two degradation metabolites HVA and DOPAC. For this purpose, the striatum is quickly removed from experimental animals, homogenized in a suitable acidic buffer, and the dopamine (metabolites) determined by HPLC with electrochemical detector or by HPLC-MS. For live in vivo detection of extracellular dopamine levels, a microdialysis probe is inserted into the striatum. Microdialysis can be performed in anesthetized animals or freely moving animals; basal dopamine levels or stimulated levels (amphetamine, KCl) can be recorded. Dopamine and its metabolites are detected in the dialysate either by HPLC or by HPLC-mass spectrometry analysis (Saraswat 1981, Cui 2009, Gonzalez 2011).
Detection of dopamine neuron terminals in the striatum.
As alternative to the detection of striatal dopamine that is to a large extent limited to live detection setups due to its instability in tissues, the number of remaining dopamine neurons in the substantia nigra pars compacta was suggested as alternative readout (Burns 1983). It allows the analysis of ex vivo samples without the limitations associated with the instability and reactivity of extravesicular dopamine. Although the number of surviving dopamine neurons in the SNpc in PD or in complex-I inhibitor challenged test animals is a valuable parameter on its own, it was discovered that the number of DA neurons in the SNpc not necessarily correlates with the amount of dopamine released in the striatum. Tyrosine hydroxylase (TH) was regularly stained as marker for DA neurons, however it was observed that TH expression was very variable following MPTP intoxication in the absence of cell death and therefore has only limited suitability for the assessment of DA neuronal numbers (Aznavour 2012). Second, many DA neurites and terminals displayed damage or degradation in the absence of death of the corresponding neuronal cell (Ling 2015). Hence, even in the presence of viable DA neurons in the SNpc, their corresponding terminals could no longer be able to release dopamine into the striatum. Staining of DA neuronal terminals in the striatum is therefore used as a more reliable indirect marker for striatal dopamine content. For the analysis of nigrostriatal terminals, the dopamine transporter (DAT) is visualized either by antibody-mediated staining in tissue slices or by the application of radioactively labeled DAT ligands that allow their application both in vivo and in ex vivo samples (Morris 1996).
Behavioral tests: Rodent models.
Rotation: the rotation model of Ungerstedt et al (Ungerstedt 1970) is based on the unilateral lesion of the nigrostriatal dopamine neuron system either in rodents or in non-human primates. The lesion can be produced either surgivally, or by stereotaxic infusion of e.g. 6-OHDA into the nigrostriatal system of one hemisphere, or by infusion of MPTP through one carotid (single sided). After the lesion, animals are left to recover, then the dopamine system is stimulated by injection of amphetamine. The asymmetry of remaining dopamine neurons (only on one side) triggers spontaneous asymmetric motor behaviour, i.e. rotations of the animals. Each full turn of an animal is recorded, the respective numbers of left- and right turns are plotted versus time, respectively. In the standard rotation model, monkeys become hypokinetic in the limbs on the contralateral side of the brain hemisphere treated. Rats preferentially rotate towards the side of the lesion upon treatment with drugs that trigger activation of the remaining dopamine neurons.
Rotarod: assessment of motor coordination. The animals are placed on a rotating rod that is subjected to linear acceleration. The latency to fall from the rod is detected (Jones 1968). Hang test: Detection of neuromuscular strength. Mice are placed on a horizontal grid. When the animals grabbed the grid with their fore- and hindpaws, the grid is inverted with the animal hanging upside down. In a typical setup, mice are required to remain on the grid for at least 30 s (Tillerson 2002).
Forepaw Stride length during walking. Ink is applied to the forepaws and the mice walk across a blank sheet of paper. Training of the animals to walk across the white paper in a straight line without stopping is performed before the respective treatment. The distance between single steps on each side are measured (Klapdor 1997).
Grid test: Mice hang upside down for 30 s on the grid that is also used for the Hang test and are recorded on video for closer analysis. With this method, the average forepaw distance is measured by assessing the distance covered, divided by the number of successful forepaw steps. In the course of the analysis, the number of unsuccessful forepaw steps are detected and displayed as percentage of the total number of steps performed (Crawley 1999).
Akinesia: the animal is placed on a flat surface and the latency until it has moved all of its four limbs is assessed.
Open field test: Infrared beams detect the animals activity for the determination of parameters such as the time spent locomoting, the distance travelled, or the number of rearings.
Pole test: the animal is placed on a gauze-taped pole with the head upwards below the top of the pole. Two parameters are detected: 1) time until animals turn by 180°; 2) time until the animals reach the floor.
Non-invasive imaging of DA neuron terminals
Positron emission tomography (PET): Based on its appropriate half life time of ca. 2 h for clinical investigations, fluorine-18 labeled L-[18F]-fluorodopa is routinely used in trace amounts for intravenous administration. Striatal uptake of L-[18F]-fluorodopa is followed by applying positron emission tomography (PET) (Leenders 1986).
Single photon emission computed tomography (SPECT): monitoring of dopamine transporter (DAT). Iodine-123-β-CIT is used as a sensitive ligand for dopamine and serotonin transporters and was applied in monkeys and humans (Winogrodzka 2003).
Human neurological tests
A recent systematic review and evaluation of currently used rating scales for the assessment of motor impairment and disability in PD patients identified the 1) Columbia University rating scale, 2) the Northwestern University Disability Scale, and 3) the Unified Parkinsons Disease rating scale as the most evaluated and reliable scales available (Ramaker 2002). All scales evaluate several parameters, some of which are not motor related. Thus, only subscales are useful for readout of motor symptoms (e.g. 13 of the 42 UPDRS parameters). Of these, not all are equally dependent on nigrostriatal dopamine. Examination needs to be done by a trained neurologist.

Taxonomic applicability:
Parkinson’s disease (PD) is a progressive age-related human neurodegenerative disease with a multi-factorial pathogenesis implicating various genetic and environmental factors and is more prevalent in males (Fujita et al., 2014). There are no sex and species restriction for the application of this AO; however aged animals showed to be more suscieptible to parkinsonian motor deficits induced by chemical stressors (Rose et al., 1993, Irwin et al., 1993, Ovadia et al., 1995)

References:
Alexander GE, Crutcher MD. Functional architecture of basal ganglia circuits: neural substrates of parallel processing. Trends Neurosci. 1990 Jul;13(7):266-71.
Aznavour N, Cendres-Bozzi C, Lemoine L, Buda C, Sastre JP, Mincheva Z, Zimmer L, Lin JS. MPTP animal model of Parkinsonism: dopamine cell death or only tyrosine hydroxylase impairment? A study using PET imaging, autoradiography, and immunohistochemistry in the cat. CNS Neurosci Ther. 2012 Nov;18(11):934-41.
Barnes CD. The basal ganglia in extrapyramidal dysfunction. Brain Res Bull. 1983 Aug;11(2):271-5.
Bernheimer H, Birkmayer W, Hornykiewicz O, Jellinger K, Seitelberger F. Brain dopamine and the syndromes of Parkinson and Huntington. Clinical, morphological and neurochemical correlations. J Neurol Sci. 1973 Dec;20(4):415-55.
Bolam JP, Hanley JJ, Booth PA, Bevan MD. Synaptic organisation of the basal ganglia. J Anat. 2000 May;196 ( Pt 4):527-42. Brain Res. 1998 Apr 27;791(1-2):335-40.
Brooks VB, Stoney SD Jr. Motor mechanisms: the role of the pyramidal system in motor control. Annu Rev Physiol. 1971;33:337-92.
Burns RS, Chiueh CC, Markey SP, Ebert MH, Jacobowitz DM, Kopin IJ. A primate model of parkinsonism: selective destruction of dopaminergic neurons in the pars compacta of the substantia nigra by N-methyl-4-phenyl-1,2,3,6-tetrahydropyridine. Proc Natl Acad Sci U S A. 1983 Jul;80(14):4546-50.
Crawley JN. Behavioral phenotyping of transgenic and knockout mice: experimental design and evaluation of general health, sensory functions, motor abilities, and specific behavioral tests. Brain Res. 1999 Jul 17;835(1):18-26.
Cui M, Aras R, Christian WV, Rappold PM, Hatwar M, Panza J, Jackson-Lewis V, Javitch JA, Ballatori N, Przedborski S, Tieu K. The organic cation transporter-3 is a pivotal modulator of neurodegeneration in the nigrostriatal dopaminergic pathway. Proc Natl Acad Sci U S A. 2009 May 12;106(19):8043-8.
Dickinson D. 2012. Parkinson’s disease and parkinsonism: Neuropathology.Cold Spring Harb Perspect Med. 2:a009258. Fallon JH, Moore RY. Catecholamine innervation of the basal forebrain. IV. Topography of the dopamine projection to the basal forebrain and neostriatum. J Comp Neurol. 1978 Aug 1;180(3):545-80.
Efremova L, Scildknecht S, Adam M, pape R, Gutbier S, Hanf B, Burkle A, Leist M. 2015. Prevention of the degeneration of dopaminergic neurons in an astrocyte co-culture system allowing endogenous drug metabolism. British Journal of Pharmacology; 172; 4119-32
Fujita KA, Ostaszewski M, Matsuoka Y, Ghosh S, Glaab E, Trefois C, Crespo I, Perumal TM, Jurkowski W, Antony PM, Diederich N, Buttini M, Kodama A, Satagopam VP, Eifes S, Del Sol A, Schneider R, Kitano H, Balling R. Integrating pathways of Parkinson's disease in a molecular interaction map. Mol Neurobiol. 2014 Feb;49(1):88-102
Gerfen CR, Engber TM, Mahan LC, Susel Z, Chase TN, Monsma FJ Jr, Sibley DR. D1 and D2 dopamine receptor-regulated gene expression of striatonigral and striatopallidal neurons. Science. 1990 Dec 7;250(4986):1429-32.
González RR, Fernández RF, Vidal JL, Frenich AG, Pérez ML. Development and validation of an ultra-high performance liquid chromatography-tandem mass-spectrometry (UHPLC-MS/MS) method for the simultaneous determination of neurotransmitters in rat brain samples. J Neurosci Methods. 2011 Jun 15;198(2):187-94.
Heimer G, Rivlin-Etzion M, Bar-Gad I, Goldberg JA, Haber SN, Bergman H. Dopamine replacement therapy does not restore the full spectrum of normal pallidal activity in the 1-methyl-4-phenyl-1,2,3,6-tetra-hydropyridine primate model of Parkinsonism. J Neurosci. 2006 Aug 2;26(31):8101-14.
Irwin JK, 1993, Parkinson’s disease: Past, Present and Future. Neuropsycopharmacology. 9(1). 1-1.
Jones BJ, Roberts DJ. The quantiative measurement of motor inco-ordination in naive mice using an acelerating rotarod. J Pharm Pharmacol. 1968 Apr;20(4):302-4.
Klapdor K, Dulfer BG, Hammann A, Van der Staay FJ. A low-cost method to analyse footprint patterns. J Neurosci Methods. 1997 Jul 18;75(1):49-54.
Kolata G. Monkey model of Parkinson's disease. Science. 1983 May 13;220(4598):705.
Leenders KL, Palmer AJ, Quinn N, Clark JC, Firnau G, Garnett ES, Nahmias C, Jones T, Marsden CD. Brain dopamine metabolism in patients with Parkinson's disease measured with positron emission tomography. J Neurol Neurosurg Psychiatry. 1986 Aug;49(8):853-60.
Ling H, Kearney S, Yip HL, Silveira-Moriyama L, Revesz T, Holton JL, Strand C, Davey K, Mok KY, Polke JM, Lees AJ. Parkinson's disease without nigral degeneration: a pathological correlate of scans without evidence of dopaminergic deficit (SWEDD)? J Neurol Neurosurg Psychiatry. 2015 Jul 24. pii: jnnp-2015-310756. doi: 10.1136/jnnp-2015-310756.
Mazzone P. Deep brain stimulation in Parkinson's disease: bilateral implantation of globus pallidus and subthalamic nucleus. J Neurosurg Sci. 2003 Mar;47(1):47-51.
Minnema DJ, Travis KZ, Breckenridge CB, Sturgess NC, Butt M, Wolf JC, Zadory D, Beck MJ, Mathews JM, tisdel MO, Cook AR, Botham PA, Smith LL. 2014. Dietary administration of paraquat for 13 weeks does not result in a loss of dopaminergic neurons in the substantia nigra of C57BL/6J mice. (68). 250-8.
Mitchell IJ, Clarke CE, Boyce S, Robertson RG, Peggs D, Sambrook MA, Crossman AR. Neural mechanisms underlying parkinsonian symptoms based upon regional uptake of 2-deoxyglucose in monkeys exposed to 1-methyl-4-phenyl-1,2,3,6-tetrahydropyridine. Neuroscience. 1989;32(1):213-26.
Morris ED, Babich JW, Alpert NM, Bonab AA, Livni E, Weise S, Hsu H, Christian BT, Madras BK, Fischman AJ. Quantification of dopamine transporter density in monkeys by dynamic PET imaging of multiple injections of 11C-CFT. Synapse. 1996 Nov;24(3):262-72.
Neural mechanisms underlying parkinsonian symptoms based upon regional uptake of 2-deoxyglucose in monkeys exposed to 1-methyl-4-phenyl-1,2,3,6-tetrahydropyridine.
Obeso JA, Rodríguez-Oroz MC, Benitez-Temino B, Blesa FJ, Guridi J, Marin C, Rodriguez M. Functional organization of the basal ganglia: therapeutic implications for Parkinson's disease. Mov Disord. 2008;23 Suppl 3:S548-59.
Odekerken VJ, van Laar T, Staal MJ, Mosch A, Hoffmann CF, Nijssen PC, Beute GN, van Vugt JP, Lenders MW, Contarino MF, Mink MS, Bour LJ, van den Munckhof P, Schmand BA, de Haan RJ, Schuurman PR, de Bie RM. Subthalamic nucleus versus globus pallidus bilateral deep brain stimulation for advanced Parkinson's disease (NSTAPS study): a randomised controlled trial. Lancet Neurol. 2013 Jan;12(1):37-44.
Ossowska K., Wardas J, Smialowska M, Kuter K, Lenda T, Wieronska JM, Zieba B, Nowak P, Dabrowska J, Bortel A, Kwiecinski A, Wolfarth S. 2005. A slowly developing dysfunction of dopaminergiv nigrostriatal neurons induced by long-term paraquat administration in rats: an animal model of preclinical stagesof Parkinso’s disease.
Ovadia A, Zhang Z, Gash DM. 1995. Increased susceptibility to MPTP in middle-aged Rhesus Monkeys. Neurobiology of aging. 16 (6) 931-7
Parent A, Hazrati LN. Functional anatomy of the basal ganglia. I. The cortico-basal ganglia-thalamo-cortical loop. Brain Res Brain Res Rev. 1995 Jan;20(1):91-127.
Ramaker C, Marinus J, Stiggelbout AM, Van Hilten BJ. Systematic evaluation of rating scales for impairment and disability in Parkinson's disease. Mov Disord. 2002 Sep;17(5):867-76.
Rose S N M, Jackson EA, Gibb WR, Jaehnig P, Jenner P, Marsden CD. 1993. Age-related effects of 1-methyl-4-phenyl-1,2,3,6-tetrahydropyridine treatment of common marmosets. Eur J Pharmacol. 230(2).177-85.
Saraswat LD, Holdiness MR, Justice JB, Salamone JD, Neill DB. Determination of dopamine, homovanillic acid and 3,4-dihydroxyphenylacetic acid in rat brain striatum by high-performance liquid chromatography with electrochemical detection. J Chromatogr. 1981 Mar 13;222(3):353-62.
Silverdale MA, Fox SH, Crossman AR, Brotchie JM. Potential nondopaminergic drugs for Parkinson's disease. Adv Neurol. 2003;91:273-91.
Smith Y, Bennett BD, Bolam JP, Parent A, Sadikot AF. Synaptic relationships between dopaminergic afferents and cortical or thalamic input in the sensorimotor territory of the striatum in monkey. J Comp Neurol. 1994 Jun 1;344(1):1-19.
Smith Y, Kieval JZ. Anatomy of the dopamine system in the basal ganglia. Trends Neurosci. 2000 Oct;23(10 Suppl):S28-33.
Surmeier DJ, Song WJ, Yan Z. Coordinated expression of dopamine receptors in neostriatal medium spiny neurons. J Neurosci. 1996 Oct 15;16(20):6579-91.
Switzer RC. 2000. Application of silver degeneration stains for neurotoxicity testing. Toxicologic pathology. 28(1) 70-83.
Takada M, Tokuno H, Nambu A, Inase M. Corticostriatal input zones from the supplementary motor area overlap those from the contra- rather than ipsilateral primary motor cortex.
Tillerson JL, Caudle WM, Reverón ME, Miller GW. Detection of behavioral impairments correlated to neurochemical deficits in mice treated with moderate doses of 1-methyl-4-phenyl-1,2,3,6-tetrahydropyridine. Exp Neurol. 2002 Nov;178(1):80-90.
Ungerstedt U, Arbuthnott GW. Quantitative recording of rotational behavior in rats after 6-hydroxy-dopamine lesions of the nigrostriatal dopamine system. Brain Res. 1970 Dec 18;24(3):485-93.
Winogrodzka A, Bergmans P, Booij J, van Royen EA, Stoof JC, Wolters EC. [(123)I]beta-CIT SPECT is a useful method for monitoring dopaminergic degeneration in early stage Parkinson's disease. J Neurol Neurosurg Psychiatry. 2003 Mar;74(3):294-8.
Yuan H, Zhang ZW, Liang LW, Shen Q, Wang XD, Ren SM, Ma HJ, Jiao SJ, Liu P. Treatment strategies for Parkinson's disease. Neurosci Bull. 2010 Feb;26(1):66-76.